Organism: Homo sapiens

Steps:

Reaction 1: Defective B3GALT6 does not transfer Gal to the tetrasaccharide linker
Beta-1,3-galactosyltransferase 6 (B3GALT6) normally transfers a second galactose to the tetrasaccharide linker, an initiator sequence required for the biosynthesis of chondroitin sulfate, dermatan sulfate and heparans. Defects in B3GALT6 cause Ehlers-Danlos syndrome progeroid type 2 (EDSP2; MIM:615349), resulting in a broad range of skeletal and connective tissue disorders characterised by loose skin, spinal deformaty, muscle hypotonia, impaired wound healing and joint dislocation (Okajima et al. 1999, Nakajima et al. 2013, Malfait et al. 2013). Defects in B3GALT6 can also cause spondyloepimetaphyseal dysplasia with joint laxity type 1 (SEMDJL1; MIM:271640), characterised by spinal deformaty and lax joints, especially of the hands and respiratory compromise resulting in early death (Nakajima et al. 2013, Malfait et al. 2013). Mutations causing EDSP2 include S309T and R6W and the frameshift mutations R197Afs*81 and D118Afs*160 (Nakajima et al. 2013, Malfait et al. 2013). Mutations causing SEMDJL1 include M1?, R232C, D156N, C300S, S56G, P67L, D207H and G217S (Nakajima et al. 2013, Malfait et al. 2013).
Failed reaction: it does not take place, and no products form. Normal inputs: Gal-Xyl-proteins + UDP-Gal
Takes place in: Golgi lumen
Defective catalyst: B3GALT6 mutants [Golgi membrane], lacking its normal galactosylxylosylprotein 3-beta-galactosyltransferase activity (EC 2.4.1.134)
Where:
  Gal-Xyl-proteins = any of Gal-Xyl-AGRN, Gal-Xyl-GPC1, Gal-Xyl-GPC2, Gal-Xyl-GPC3, Gal-Xyl-GPC4, Gal-Xyl-GPC5, Gal-Xyl-GPC6, Gal-Xyl-HSPG2, Gal-Xyl-SDC1, Gal-Xyl-SDC2, Gal-Xyl-SDC3, Gal-Xyl-SDC4, Gal-Xyl-BCAN, Gal-Xyl-BGN, Gal-Xyl-CSPG4, Gal-Xyl-CSPG5, Gal-Xyl-DCN, Gal-Xyl-NCAN, Gal-Xyl-VCAN
  Gal-Xyl-AGRN: with O-xylosyl-L-serine
  Gal-Xyl-GPC1: with O-xylosyl-L-serine
  Gal-Xyl-GPC2: with O-xylosyl-L-serine
  Gal-Xyl-GPC3: with O-xylosyl-L-serine
  Gal-Xyl-GPC4: with O-xylosyl-L-serine
  Gal-Xyl-GPC5: with O-xylosyl-L-serine
  Gal-Xyl-GPC6: with O-xylosyl-L-serine
  Gal-Xyl-HSPG2: with O-xylosyl-L-serine
  Gal-Xyl-SDC1: with O-xylosyl-L-serine
  Gal-Xyl-SDC2: with O-xylosyl-L-serine
  Gal-Xyl-SDC3: with O-xylosyl-L-serine
  Gal-Xyl-SDC4: with O-xylosyl-L-serine
  Gal-Xyl-BCAN: with O-xylosyl-L-serine
  Gal-Xyl-BGN: with O-xylosyl-L-serine
  Gal-Xyl-CSPG4: with O-xylosyl-L-serine
  Gal-Xyl-CSPG5: with O-xylosyl-L-serine
  Gal-Xyl-DCN: with O-xylosyl-L-serine
  Gal-Xyl-NCAN: with O-xylosyl-L-serine
  Gal-Xyl-VCAN: with O-xylosyl-L-serine
  UDP-Gal = UDP-alpha-D-galactose(2-)
  B3GALT6 mutants = any of B3GALT6 C300S, B3GALT6 D118Afs*160, B3GALT6 D156N, B3GALT6 M1?, B3GALT6 P67L, B3GALT6 R197Afs*81, B3GALT6 R232C, B3GALT6 S65G, B3GALT6 D207H, B3GALT6 G217S
  B3GALT6 D118Afs*160: with Replacement of residues 118 to 276 by ACCCCPRCATPTKTSRPRCWPCWPGWTSTWPSSSCSRRTTTPSRGWTRCWPSCAPASPRAAAASTGASSRAAAASSRGGAGARPPGNSATTTCPTRWAAATCSRPTWCTTCASAATTCAPGTARTCLWAPGWRRWTSSGSTTRASTPNTGPAAAATSTW
  B3GALT6 R197Afs*81: with Replacement of residues 197 to 276 by AGARPPGNSATTTCPTRWAAATCSRPTWCTTCASAATTCAPGTARTCLWAPGWRRWTSSGSTTRASTPNTGPAAAATSTW
PMID: 23664117, 23664118, 10506123

Genes (20): AGRN, B3GALT6, BCAN, BGN, CSPG4, CSPG5, DCN, GPC1, GPC2, GPC3, GPC4, GPC5, GPC6, HSPG2, NCAN, SDC1, SDC2, SDC3, SDC4, VCAN

Name of the pathway: Defective B3GALT6 causes EDSP2 and SEMDJL1
Reactome R-HSA-4420332

Parent pathway: Diseases associated with glycosaminoglycan metabolism

The biosynthesis of dermatan sulfate/chondroitin sulfate and heparin/heparan sulfate glycosaminoglycans (GAGs) starts with the formation of a tetrasaccharide linker sequence attached to the core protein. Beta-1,3-galactosyltransferase 6 (B3GALT6) is one of the critical enzymes involved in the formation of this linker sequence. Defects in B3GALT6 causes Ehlers-Danlos syndrome progeroid type 2 (EDSP2; MIM:615349), a severe disorder resulting in a broad spectrum of skeletal, connective tissue and wound healing problems. Defects in B3GALT6 can also cause spondyloepimetaphyseal dysplasia with joint laxity type 1 (SEMDJL1; MIM:271640), characterised by spinal deformaty and lax joints, especially of the hands and respiratory compromise resulting in early death (Nakajima et al. 2013, Malfait et al. 2013).
PMID: 23664117, 23664118